# References for The Tetra Spanning Protein 1 (Tts1) Family (TC 8.A.124)

Arhatte, M., G.S. Gunaratne, C. El Boustany, I.Y. Kuo, C. Moro, F. Duprat, M. Plaisant, H. Duval, D. Li, N. Picard, A. Couvreux, C. Duranton, I. Rubera, S. Pagnotta, S. Lacas-Gervais, B.E. Ehrlich, J.S. Marchant, A.M. Savage, F.J.M. van Eeden, R.N. Wilkinson, S. Demolombe, E. Honoré, and A. Patel. (2019). TMEM33 regulates intracellular calcium homeostasis in renal tubular epithelial cells. Nat Commun 10: 2024.
Sakabe, I., R. Hu, L. Jin, R. Clarke, and U.N. Kasid. (2015). TMEM33: a new stress-inducible endoplasmic reticulum transmembrane protein and modulator of the unfolded protein response signaling. Breast Cancer Res Treat 153: 285-297.
Urade, T., Y. Yamamoto, X. Zhang, Y. Ku, and T. Sakisaka. (2014). Identification and characterization of TMEM33 as a reticulon-binding protein. Kobe J Med Sci 60: E57-65.
Zhang, D. and S. Oliferenko. (2014). Tts1, the fission yeast homologue of the TMEM33 family, functions in NE remodeling during mitosis. Mol. Biol. Cell 25: 2970-2983.